Network: Desmosome - Vimentin filaments
KEGG network element N01758, Homo sapiens
Type: Reference

[Definition]
(DSC2,DSG2) == (PKP2,JUP+DSP) == (DES,VIM) == Z-disc

[Steps]
1) (DSC2,DSG2) forms a complex with (PKP2,JUP+DSP).
2) (PKP2,JUP+DSP) forms a complex with (DES,VIM).
3) (DES,VIM) forms a complex with Z-disc.

[Genes]
  DSC2; desmocollin 2 (GeneID 1824)
  DSG2; desmoglein 2 (GeneID 1829)
  PKP2; plakophilin 2 (GeneID 5318)
  JUP; junction plakoglobin (GeneID 3728)
  DSP; desmoplakin (GeneID 1832)
  DES; desmin (GeneID 1674)
  VIM; vimentin (GeneID 7431)

[Network maps]
  Cytoskeleton in muscle cells (nt06539)

[Pathways]
  Cytoskeleton in muscle cells (hsa04820)

[References]
  Tang DD et al. Reorganization of the Vimentin Network in Smooth Muscle. J Eng Sci Med Diagn Ther 2:0108011-108015 (2019) doi:10.1115/1.4042313
  Patel DM and Green KJ. Desmosomes in the heart: a review of clinical and mechanistic analyses. Cell Commun Adhes 21:109-28 (2014) doi:10.3109/15419061.2014.906533
  Smith LR et al. Systems analysis of biological networks in skeletal muscle function. Wiley Interdiscip Rev Syst Biol Med 5:55-71 (2013) doi:10.1002/wsbm.1197
